FDPS (Homo sapiens): relations recorded in Recon X
The pairs below are inferred automatically from reactions and complexes. Any citations are for those, not for the pair itself.

FDPS catalyses a step that follows the step catalysed by IDI1 [PMID 7295734, 8188698, 8806705, 9741684, 10026212, 11111079 and 2 more]; IDI2 [PMID 7295734, 8188698, 8806705, 9741684, 10026212, 11111079 and 3 more]; MVD [PMID 7295734, 8188698, 8626466, 9741684, 10026212, 16684881 and 2 more].
FDPS controls consumption of geranyl diphosphate(3-) [PMID 7295734, 8188698]; isopentenyl diphosphate(3-) [PMID 7295734, 8188698, 9741684, 10026212, 16684881, 33246356]; prenyl diphosphate(3-) [PMID 7295734, 8188698].
FDPS controls production of 2-trans,6-trans-farnesyl diphosphate(3-) [PMID 7295734, 8188698, 9741684, 10026212, 16684881]; geranyl diphosphate(3-) [PMID 7295734, 8188698].